Organism: Ruegeria pomeroyi (strain ATCC 700808 / DSM 15171 / DSS-3) (Silicibacter pomeroyi)

Sub-pathway: coproporphyrinogen-III from 5-aminolevulinate
Step 4 of 4: Uroporphyrinogen decarboxylase, gene hemE (SPO3648), UniProt Q5LMB5, EC 4.1.1.37
  uroporphyrinogen III + 4 H(+) = coproporphyrinogen III + 4 CO2 [RHEA:19865]
  Location: Cytoplasm
  Function: Catalyzes the decarboxylation of four acetate groups of uroporphyrinogen-III to yield coproporphyrinogen-III.
  Evidence for the pathway: by sequence model

Pathway: protoporphyrin-IX biosynthesis (porphyrin-containing compound metabolism) in Ruegeria pomeroyi (strain ATCC 700808 / DSM 15171 / DSS-3) (Silicibacter pomeroyi).
